Pathway figure: Gene network analysis reveals a novel 22-gene signature of carbon metabolism in hepatocellular carcinoma
Paper: Gene network analysis reveals a novel 22-gene signature of carbon metabolism in hepatocellular carcinoma. Jinqiang Zhang, et al. Oncotarget. 2016 Aug 2;7(31):49232-49245. PMC5226503, F4
Automatic matches of the figure's words to Homo sapiens gene names (unchecked): HK2, RPE, TKTL2, PCCA, SHMT2, ENO2, PGK1, HKDC1, SHMT1, PGLS, ALDOB, MTHFR

Caption: Gene co-regulation analyses demonstrate that the co-regulation networks between the Carbon Metabolism and the Cancer Cellular Pathway genes are greatly altered in HCC. (A, B) whole co-regulation views of network show the interaction of genes of the carbon metabolism (green nodes) and the cancer cellular pathway (red nodes) in non-tumor (A) and HCC tissues (B). (C) detailed mapping shows the carbon metabolism genes with enhanced co-regulation of the cancer cellular pathway genes. (D, E) indicate gene RPE (green node) co-regulation network with cancer cellular pathway genes (red nodes) in non-tumor tissue (D) and HCC (E).
